Reaction: L-leucine (MNXM1106761) + L-arginine (MNXM739527) + L-phenylalanine (MNXM741664) = Arginyl-Leucyl-Phenylalanine (MNXM744629) + 2 H2O (WATER)
Mass and charge balanced.

The same reaction in each source database:
- BiGG: L-Arginine + L-Leucine + L-Phenylalanine = 2 H2O H2O + Arginyl-Leucyl-Phenylalanine

Names: Metabolism (Formation/Degradation) of ArgLeuPhe

Source identifiers: BiGG ARGLEUPHEr
MetaNetX MNXR154730
